Organism: Corynebacterium kroppenstedtii DSM 44385
Source: RegPrecise 3
Regulator type: Transcription factor
Regulation mode: activator
Size: 3 genes in 2 operons
Method: comparative genomics reconstruction; positions are relative to the first gene's start codon

Regulated operons:
- clpC. Site: GTTCGCTCCCGGCGTAC at -274 (score 5.7). Genes: clpC (ckrop_0337): Clp protease.
- clpP1-clpP2. Site: GCACGCTAACAGCGAAC at -98 (score 5.2). Genes: clpP1 (ckrop_1372): Clp protease (subunit 1); clpP2 (ckrop_1371): Clp protease (subunit 2).

Regulon: ClgR regulon
Biological process: Proteolysis
Effector: DNA damage
Regulator family: XRE
Regulator locus tag: ckrop_1118
Regulog: ClgR - Corynebacteriaceae
